Pathway figure: ILs exacerbating AKI progression
Paper: Mechanisms Underlying the Impact of Interleukin Family on Acute Kidney Injury: Pathogenesis, Progression, and Therapy. Yuwei Ji, et al. Research (Wash D C). 2025 Jun 13;8(NA). PMC12163381, F2
Automatic matches of the figure's words to Homo sapiens gene names (unchecked): JAK2, TYK2, ICAM1, JAK1, STAT3, STAT1, STAT4

Caption: ILs exacerbating AKI progression. This figure illustrates the mechanisms by which various cytokine families facilitate the progression of AKI. (A) IL-1 family: Signaling pathways involving IL-1α, IL-1β, IL-18, and IL-36, highlighting their interactions with MyD88 and IRAK4, leading to activation of NF-κB and MAPK pathways. (B) CXC family: Role of IL-8 in AKI progression through its interaction with CXCR receptors, leading to activation of ICAM-1, p38 MAPK, and PI3K/Akt pathways. (C) IL-10 family: Signaling pathways of IL-19, IL-20, and IL-24, showing their interactions with JAK1/STAT3 and TYK2/STAT5 pathways. (D) IL-12 family: Signaling pathways of IL-12 and IL-23, focusing on the p35/p40 and p19/p40 subunits and their interactions with JAK2/STAT1 and TYK2/STAT3 pathways. (E) IL-17 family: Role of IL-17A and IL-17C in AKI progression, showing their interactions with TRAF, MAPK, TAK1, AP-1, and NF-κB pathways. (F) IL-34 family: Signaling pathway involving CSF-1R, ERK1/2, Akt, and NF-κB. (G) Overview of AKI progression: Overall process, including TEC injury, necrosis, DAMP release, lymphocyte activation, and the promotion of further injury through cytokines and ROS. Figure created with BioRender.com
